Left side:
- 2 x 5'-deoxyadenosin-5'-yl radical: CHEBI:231878; formula C10H12N5O3, charge 0; SMILES [CH2][C@H]1O[C@@H](n2cnc3c(N)ncnc32)[C@H](O)[C@@H]1O
- 2 x dAMP [2'-deoxyadenosine 5'-monophosphate(2−)]: CHEBI:58245; formula C10H12N5O6P, charge -2; SMILES Nc1ncnc2c1ncn2[C@H]1C[C@H](O)[C@@H](COP(=O)([O-])[O-])O1
- A [hydrogen acceptor]: CHEBI:13193; formula R, charge 0; SMILES *
Right side:
- 2 x 4'-phospho-dehydrooxetanocin [4'-phospho-dehydrooxetanocin(2−)]: CHEBI:231877; formula C10H10N5O6P, charge -2; SMILES Nc1ncnc2c1ncn2[C@@H]1O[C@H](COP(=O)([O-])[O-])[C@H]1C=O
- 2 x 5'-deoxyadenosine: CHEBI:17319; formula C10H13N5O3, charge 0; SMILES C[C@H]1O[C@@H](n2cnc3c(N)ncnc32)[C@H](O)[C@@H]1O
- AH2 [hydrogen donor]: CHEBI:17499; formula H2R, charge 0; SMILES [H]*[H]
Reaction SMILES (left to right): [CH2][C@H]1O[C@@H](N2/C=N\C3=C2N=CN=C3N)[C@H](O)[C@@H]1O.[CH2][C@H]1O[C@@H](N2/C=N\C3=C2N=CN=C3N)[C@H](O)[C@@H]1O.NC1=NC=NC2=C1N=CN2[C@H]1C[C@H](O)[C@@H](COP(=O)([O-])[O-])O1.NC1=NC=NC2=C1N=CN2[C@H]1C[C@H](O)[C@@H](COP(=O)([O-])[O-])O1.*>>[H][C@]1(COP(=O)([O-])[O-])O[C@@]([H])(N2C=NC3=C(N)N=CN=C32)[C@@H]1C=O.[H][C@]1(COP(=O)([O-])[O-])O[C@@]([H])(N2C=NC3=C(N)N=CN=C32)[C@@H]1C=O.C[C@H]1O[C@@H](N2C=NC3=C(N)N=CN=C32)[C@H](O)[C@@H]1O.C[C@H]1O[C@@H](N2C=NC3=C(N)N=CN=C32)[C@H](O)[C@@H]1O.[H]*[H]
Status: approved, chemically balanced.

Enzymes curated in Swiss-Prot (1 proteins, 1 organisms):
- Priestia megaterium (Bacillus megaterium): oxsB, 4'-phospho-dehydrooxetanocin synthase (O24770; physiological direction left-to-right; experimental; PMID:28346939, PMID:33560833)

Literature: PMID:36719327

These participants make up RHEA:81415: 2 5'-deoxyadenosin-5'-yl radical + 2 dAMP + A = 2 4'-phospho-dehydrooxetanocin + 2 5'-deoxyadenosine + AH2
Cross-references: MetaCyc RXN-24394; KEGG R13374
Comment: RHEA:81415 part of RHEA:81407
